Klk1b27 (MGI:MGI:891980)
GO-CAM causal activity model. Organism: Mus musculus.

Annotated activities:
- Klk1b27 has peptidase activity [direct assay: PMID 11082197]